Complex: ECSIT-TAK1-TRAF6 complex
Species: Homo sapiens
Database: CORUM
Synonyms: TAK1-ECSIT-TRAF6 complex
Functions: positive regulation of cytokine production; pattern recognition receptor signaling pathway; toll-like receptor signaling pathway; response to lipopolysaccharide; toll-like receptor 4 signaling pathway; innate immune response; positive regulation of NF-kappaB transcription factor activity
Cell line: THP1 cells, stimulated with LPS
Purification: molecular sieving
Reference: PMID 25371197

Subunits (3):
- ECSIT (ECSIT signaling integrator): Evolutionarily conserved signaling intermediate in Toll pathway, mitochondrial
- MAP3K7 (mitogen-activated protein kinase kinase kinase 7): Mitogen-activated protein kinase kinase kinase 7
- TRAF6 (TNF receptor associated factor 6): TNF receptor-associated factor 6
